Ortholog: codanin-1
KEGG ortholog K19531
Symbol: CDAN1

Diseases
Congenital dyserythropoietic anemia (H00917)

Functional classification
KEGG Orthology (KO) > Brite Hierarchies > Protein families: genetic information processing > Chromosome and associated proteins
Chromosome and associated proteins > Eukaryotic type > Nucleosome assembly factors > Histone chaperones > Other Histone chaperones and regulators

Genes in model organisms
Homo sapiens (human): CDAN1
Mus musculus (house mouse): Cdan1
Drosophila melanogaster (fruit fly): dlt
Rattus norvegicus (rat): Cdan1
Danio rerio (zebrafish): cdan1

References
Ask K et al. Codanin-1, mutated in the anaemic disease CDAI, regulates Asf1 function in S-phase histone supply. EMBO J 31:2013-23 (2012) doi:10.1038/emboj.2012.55
Noy-Lotan S et al. Codanin-1, the protein encoded by the gene mutated in congenital dyserythropoietic anemia type I (CDAN1), is cell cycle-regulated. Haematologica 94:629-37 (2009) doi:10.3324/haematol.2008.003327
